Tetrahydrofolate biosynthesis in Streptococcus pneumoniae (strain ATCC BAA-255 / R6)

Class: Cofactor biosynthesis

Sub-pathway: 2-amino-4-hydroxy-6-hydroxymethyl-7,8-dihydropteridine diphosphate from 7,8-dihydroneopterin triphosphate
Step 3 of 4: Bifunctional folate synthesis protein, gene sulD (spr0269), UniProt P59657, EC 4.1.2.25, 2.7.6.3
  7,8-dihydroneopterin = 6-hydroxymethyl-7,8-dihydropterin + glycolaldehyde [RHEA:10540]
  6-hydroxymethyl-7,8-dihydropterin + ATP = (7,8-dihydropterin-6-yl)methyl diphosphate + AMP + H(+) [RHEA:11412]
  Function: Catalyzes two sequential steps of tetrahydrofolate biosynthesis, the conversion of 7,8-dihydroneopterin to 6-hydroxymethyl-7,8-dihydropterin diphosphate.
Step 4 of 4: Bifunctional folate synthesis protein, gene sulD (spr0269), UniProt P59657, EC 4.1.2.25, 2.7.6.3
  7,8-dihydroneopterin = 6-hydroxymethyl-7,8-dihydropterin + glycolaldehyde [RHEA:10540]
  6-hydroxymethyl-7,8-dihydropterin + ATP = (7,8-dihydropterin-6-yl)methyl diphosphate + AMP + H(+) [RHEA:11412]
  Function: Catalyzes two sequential steps of tetrahydrofolate biosynthesis, the conversion of 7,8-dihydroneopterin to 6-hydroxymethyl-7,8-dihydropterin diphosphate.

Sub-pathway: 7,8-dihydrofolate from 2-amino-4-hydroxy-6-hydroxymethyl-7,8-dihydropteridine diphosphate and 4-aminobenzoate
Step 1 of 2: Dihydropteroate synthase, gene sulA (spr0266), UniProt P59655, EC 2.5.1.15
  (7,8-dihydropterin-6-yl)methyl diphosphate + 4-aminobenzoate = 7,8-dihydropteroate + diphosphate [RHEA:19949] PMID:10329458
  Cofactors: Mg(2+)
  Regulation: Is potently inhibited by sulfonamides, with Ki values between 25 nM and 850 nM.
  Function: Catalyzes the condensation of para-aminobenzoate (pABA) with 6-hydroxymethyl-7,8-dihydropterin diphosphate (DHPt-PP) to form 7,8-dihydropteroate, the immediate precursor of folate derivatives.
  Function: Is the target for the sulfonamide group of antimicrobial drugs. Sulfonamide drugs act as pABA analogs, they inhibit the reaction by acting as alternative substrates, leading to a 'dead end' sulfa-pterin product.
